MNXR196787: pelargonidin 3-O-glucoside 6"-)-malyltransferase

Reaction: D-glucose (MNXM1364061) + pelargonidin 3-O-(6"-O-malyl-beta-D-glucoside) (MNXM1368292) = pelargonidin 3-O-beta-D-glucoside (MNXM1368463) + 1-O-malyl-beta-D-glucose (MNXM147361)
Mass and charge balanced.
Compounds:
- D-glucose (MNXM1364061; chebi:4167), C6H12O6, charge 0, SMILES OC[C@H]1OC(O)[C@H](O)[C@@H](O)[C@@H]1O
- pelargonidin 3-O-(6"-O-malyl-beta-D-glucoside) (MNXM1368292; metacycM:CPD-15287), C25H23O14, charge -1, SMILES O=C(C[C@@H](O)C(=O)[O-])OC[C@H]1O[C@@H](OC2=C(C3=CC=C(O)C=C3)[O+]=C3C=C(O)C=C([O-])C3=C2)[C@H](O)[C@@H](O)[C@@H]1O
- pelargonidin 3-O-beta-D-glucoside (MNXM1368463; chebi:144778), C21H20O10, charge 0, SMILES [O-]C1=C2C=C(O[C@@H]3O[C@H](CO)[C@@H](O)[C@H](O)[C@H]3O)C(C3=CC=C(O)C=C3)=[O+]C2=CC(O)=C1
- 1-O-malyl-beta-D-glucose (MNXM147361; metacycM:CPD-15286), C10H15O10, charge -1, SMILES O=C(C[C@H](O)C(=O)[O-])O[C@@H]1O[C@H](CO)[C@@H](O)[C@H](O)[C@H]1O
EC numbers: 2.3.1

The same reaction in each source database:
- MetaCyc RXN-14444 (pelargonidin 3-O-glucoside 6"-)-malyltransferase): pelargonidin-3-O-beta-D-glucoside + 1-O-malyl-beta-D-glucose => CPD-15287 + D-glucopyranose
